Pathway: glycogen biosynthesis
Organism: Rhizobium leguminosarum bv. trifolii (strain WSM2304)

Class: Glycan biosynthesis

Member: Glycogen synthase, gene glgA (Rleg2_3350), UniProt B5ZQ47, EC 2.4.1.21
  [(1->4)-alpha-D-glucosyl](n) + ADP-alpha-D-glucose = [(1->4)-alpha-D-glucosyl](n+1) + ADP + H(+) [RHEA:18189]
  Evidence for the pathway: by sequence model
Member: Glucose-1-phosphate adenylyltransferase, gene glgC (Rleg2_3349), UniProt B5ZQ46, EC 2.7.7.27
  alpha-D-glucose 1-phosphate + ATP + H(+) = ADP-alpha-D-glucose + diphosphate [RHEA:12120]
  Evidence for the pathway: by sequence model
